EC 4.1.99.17: phosphomethylpyrimidine synthase (BRENDA) (part 1 of 2)
Reaction: 5-amino-1-(5-phospho-D-ribosyl)imidazole + S-adenosyl-L-methionine = 4-amino-2-methyl-5-(phosphooxymethyl)pyrimidine + 5'-deoxyadenosine + L-methionine + formate + CO
Class: Lyases > Carbon-carbon lyases > Other carbon-carbon lyases
Synonyms: 2-methyl-4-amino-5-hydroxymethylpyrimidine phosphate synthase, 4-amino-5-hydroxymethyl-2-methylpyrimidine phosphate synthase, AtTHIC, HMP phosphate synthase, HMP-P synthase, LeThiC, Thi5p, thiC
BRENDA pathways: vitamin B1 metabolism
KEGG pathways: Thiamine metabolism
MetaCyc pathways: 4-amino-2-methyl-5-diphosphomethylpyrimidine biosynthesis I

Protein:
- Bacteria, Escherichia coli [Chatterjee 2010, Lawhorn 2004]
- gene thiC; Salmonella enterica [Palmer 2013]
- serovar Typhimurium LT2, gene thiC; Salmonella enterica, Salmonella enterica DM851 [Palmer 2012]
- THI5 (P43534); Saccharomyces cerevisiae, Saccharomyces cerevisiae ATCC 204508 / S288c [Palmer 2015]
- thiC (B9TU32); Solanum lycopersicum [Zhao 2011]
- thiC (D4GV87); Haloferax volcanii, Haloferax volcanii ATCC 29605 [Hwang 2017]
- THIC (O82392); Arabidopsis thaliana, Arabidopsis thaliana ecotype Col-0 [Kong 2008, Raschke 2007]
- THIC (O82392) (gene thiC); Arabidopsis thaliana [Coquille 2013]
- thiC (Q9A6Q5); Caulobacter vibrioides [Chatterjee 2008]
- thiC (Q9A6Q5) (gene thiC); Caulobacter vibrioides [Zhang 2011]
- thiC (Q9L9I7); Salmonella enterica subsp. enterica serovar Typhimurium [Martinez-Gomez 2008, Martinez-Gomez 2009, Dougherty 2006]
- thiC (Q9L9I7) (serovar typhimurium LT2); Salmonella enterica subsp. enterica [Ernst 2018]
- thiC (Q9L9I7) (subsp. enterica, serovar Typhimurium LT2, gene thiC); Salmonella enterica [Zhang 2011]

Reaction and mechanism:
- 5-amino-1-(5-phospho-D-ribosyl)imidazole + S-adenosyl-L-methionine = 4-amino-2-methyl-5-(phosphooxymethyl)pyrimidine + 5'-deoxyadenosine + L-methionine + formate + CO (mechanistic analysis); Bacteria [Chatterjee 2010]
- 5-amino-1-(5-phospho-D-ribosyl)imidazole + S-adenosyl-L-methionine = 4-amino-2-methyl-5-(phosphooxymethyl)pyrimidine + 5'-deoxyadenosine + L-methionine + formate + CO (radical reaction mechanism, overview); Caulobacter vibrioides, Salmonella enterica [Zhang 2011]
- 5-amino-1-(5-phospho-D-ribosyl)imidazole + S-adenosyl-L-methionine = 4-amino-2-methyl-5-(phosphooxymethyl)pyrimidine + 5'-deoxyadenosine + L-methionine + formate + CO (the enzyme uses a [4Fe-4S] cluster to reductively cleave AdoMet to methionine and a 5'-deoxyadenosyl radical that initiates catalysis); Salmonella enterica [Palmer 2013]

Natural substrates and products:
- 5-amino-1-(5-phospho-D-ribosyl)imidazole + S-adenosyl-L-methionine -> 4-amino-2-methyl-5-(phosphooxymethyl)pyrimidine + 5'-deoxyadenosine + L-methionine + formate + CO; Saccharomyces cerevisiae, Saccharomyces cerevisiae ATCC 204508 / S288c, Haloferax volcanii, Haloferax volcanii ATCC 29605, Salmonella enterica subsp. enterica [Palmer 2015, Hwang 2017, Ernst 2018]
- 5-amino-1-(5-phospho-D-ribosyl)imidazole + S-adenosyl-L-methionine -> 4-amino-2-methyl-5-phosphomethylpyrimidine + 5'-deoxyadenosine + L-methionine + formate + CO; Salmonella enterica subsp. enterica serovar Typhimurium, Caulobacter vibrioides, Salmonella enterica, Arabidopsis thaliana [Martinez-Gomez 2009, Zhang 2011, Coquille 2013]
- 5-amino-1-(5-phospho-D-ribosyl)imidazole + S-adenosyl-L-methionine -> 4-amino-2-methyl-5-phosphomethylpyrimidine + 5'-deoxyadenosine + L-methionine + formate + CO (product: 4-amino-2-methyl-5-phosphomethylpyrimidine is sequentially phosphorylated and combined with 4-methyl-5-(2-hydroxyethyl)-thiazole phosphate to generate thiamine monophosphate before a final phosphorylation generates the active cofactor thiamine diphosphate); Salmonella enterica, Salmonella enterica DM851 [Palmer 2012]
- 5-amino-1-(5-phospho-D-ribosyl)imidazole + S-adenosyl-L-methionine -> 4-amino-2-methyl-5-phosphomethylpyrimidine + 5'-deoxyadenosine + L-methionine + formate + CO (product: the product 4-amino-2-methyl-5-phosphomethylpyrimidine is an intermediate of thiamine pdiphosphate (coenzyme B1) biosynthesis); Salmonella enterica [Palmer 2013]
- 5-amino-1-(5-phospho-D-ribosyl)imidazole + S-adenosyl-L-methionine -> 4-amino-2-methyl-5-phosphomethylpyrimidine + 5'-deoxyadenosine + L-methionine + formate + CO (the enzyme is involved in the biosynthesis of thiamine diphosphate); Arabidopsis thaliana, Caulobacter vibrioides, Arabidopsis thaliana ecotype Col-0 [Kong 2008, Chatterjee 2008, Raschke 2007]
- 5-amino-1-(5-phospho-D-ribosyl)imidazole + S-adenosyl-L-methionine -> 4-amino-2-methyl-5-phosphomethylpyrimidine + 5'-deoxyadenosine + L-methionine + formate + CO (the enzyme is involved in thiamin biosynthesis); Solanum lycopersicum [Zhao 2011]
- 5-amino-1-(5-phospho-D-ribosyl)imidazole + S-adenosyl-L-methionine -> 4-amino-2-methyl-5-phosphomethylpyrimidine + 5'-deoxyadenosine + L-methionine + formate + CO (the enzyme is involved in thiamine biosynthesis); Bacteria [Chatterjee 2010]

Substrates and products:
- reaction assay in the anaerobic chamber; Salmonella enterica, Salmonella enterica DM851 [Palmer 2012]
- 5-amino-1-(5-phospho-D-ribosyl)imidazole + S-adenosyl-L-methionine -> 4-amino-2-methyl-5-phosphomethylpyrimidine + 5'-deoxyadenosine + L-methionine + formate + CO; Salmonella enterica subsp. enterica serovar Typhimurium, Arabidopsis thaliana, Caulobacter vibrioides, Solanum lycopersicum, Arabidopsis thaliana ecotype Col-0, Salmonella enterica, Salmonella enterica DM851 [Martinez-Gomez 2008, Kong 2008, Dougherty 2006, Chatterjee 2008, Zhao 2011, Raschke 2007, Palmer 2012]
- 5-amino-1-(5-phospho-D-ribosyl)imidazole + S-adenosyl-L-methionine -> 4-amino-2-methyl-5-phosphomethylpyrimidine + 5'-deoxyadenosine + L-methionine + formate + CO (ThiC undergoes multiple turnovers with a 5fold molar excess of 5-amino-1-(5-phospho-D-ribosyl)imidazole); Salmonella enterica [Palmer 2013]
- 5-amino-1-(5-phospho-D-ribosyl)imidazole + S-adenosyl-L-methionine -> 4-amino-2-methyl-5-phosphomethylpyrimidine + 5'-deoxyadenosine + L-methionine + formate + CO (mechanistic analysis); Bacteria [Chatterjee 2010]
- 5-amino-1-(5-phospho-D-ribosyl)imidazole + S-adenosyl-L-methionine -> 4-amino-2-methyl-5-phosphomethylpyrimidine + 5'-deoxyadenosine + L-methionine + formate + CO (optimal assay condition is set both by using flavodoxin, flavodoxin reductase, and NADPH to reduce the [4Fe-4S] cluster of ThiC and by obviation of the prolonged reaction time to minimize the uncoupled AdoH production); Caulobacter vibrioides, Salmonella enterica [Zhang 2011]
- 5-amino-1-(5-phospho-D-ribosyl)imidazole + S-adenosyl-L-methionine -> 4-amino-2-methyl-5-phosphomethylpyrimidine + 5'-deoxyadenosine + L-methionine + formate + CO (the enzyme uses an iron-sulfur cluster as well as a 5'-deoxyadenosyl radical as cofactors to rearrange the 5-amino-imidazole ribonucleotide (AIR) substrate to the pyrimidine ring); Arabidopsis thaliana [Coquille 2013]
- 5-amino-1-(5-phospho-D-ribosyl)imidazole + S-adenosyl-L-methionine -> 4-amino-2-methyl-5-phosphomethylpyrimidine + 5'-deoxyadenosine + L-methionine + formate + CO (upon interaction with S-adenosyl-L-methionine ThiC generates a persistent free radical on the alpha-carbon of an amino acid residue); Salmonella enterica subsp. enterica serovar Typhimurium [Martinez-Gomez 2009]

Cofactors:
- 4Fe-4S-center (ThiC carries an oxygen labile [Fe-S] cluster essential for activity); Salmonella enterica subsp. enterica serovar Typhimurium [Martinez-Gomez 2008]
- [4Fe-4S]-center; Salmonella enterica subsp. enterica serovar Typhimurium [Martinez-Gomez 2009]
- [4Fe-4S]-center (binds 1 4Fe-4S cluster per subunit. The cluster is coordinated with 3 cysteines and an exchangeable S-adenosyl-L-methionine); Caulobacter vibrioides [Chatterjee 2008]
- iron-sulfur centre; Arabidopsis thaliana [Raschke 2007]
- S-adenosyl-L-methionine; Salmonella enterica, Saccharomyces cerevisiae, Haloferax volcanii, Salmonella enterica subsp. enterica [Palmer 2012, Palmer 2015, Hwang 2017, Ernst 2018]
- S-adenosyl-L-methionine (a S-adenosyl-L-methionine radical enzyme); Caulobacter vibrioides, Salmonella enterica, Arabidopsis thaliana [Zhang 2011, Coquille 2013]
- S-adenosyl-L-methionine (a S-adenosyl-L-methionine radical enzyme. ThiC uses AdoMet as an oxidizing cosubstrate in 1:1 stoichiometry); Salmonella enterica [Palmer 2013]

Metals and ions:
- 4Fe-4S center (binds 1 4Fe-4S cluster per subunit. The cluster is coordinated with 3 cysteines and an exchangeable S-adenosyl-L-methionine); Caulobacter vibrioides [Chatterjee 2008]
- 4Fe-4S cluster; Salmonella enterica subsp. enterica serovar Typhimurium [Dougherty 2006]
- 4Fe-4S cluster (ThiC carries an oxygen labile [Fe-S] cluster essential for activity); Salmonella enterica subsp. enterica serovar Typhimurium [Martinez-Gomez 2008]
- [4Fe-4S]-center; Salmonella enterica subsp. enterica serovar Typhimurium [Martinez-Gomez 2009]
- Co2+ (a metal ion with octahedral coordination (two strictly conserved histidine residues (H426 and H490) and four water molecules) at the same location as a zinc ion in the bacterial enzyme, and a metal ion with multiple coordinated water molecules in the close vicinity of the substrate binding sites, binding structures, overview); Arabidopsis thaliana [Coquille 2013]
- Fe2+ (the enzyme contains a [4Fe-4S] cluster); Salmonella enterica, Arabidopsis thaliana [Palmer 2013, Coquille 2013]
- Fe2+ (the enzyme contains a [4Fe-4S] cluster bound by the CXXCXXXXC motif); Caulobacter vibrioides, Salmonella enterica [Zhang 2011]
- Fe2+ (the enzyme requires an [Fe-S] cluster); Salmonella enterica [Palmer 2012]
- iron-sulfur centre; Bacteria, Solanum lycopersicum, Arabidopsis thaliana [Chatterjee 2010, Zhao 2011, Raschke 2007]

Activators (+):
- CoA or acetyl-CoA has no demonstrable effect on the HMP-P synthase ThiC in vitro; Salmonella enterica subsp. enterica [Ernst 2018]
- one of the mechanisms of Thi5p activation requires decreased PtsG function and an undefined role of SgrR; Saccharomyces cerevisiae [Palmer 2015]

Inhibitors (-):
- CoA or acetyl-CoA has no demonstrable effect on the HMP-P synthase ThiC in vitro; Salmonella enterica subsp. enterica [Ernst 2018]
- inhibitory potencies, overview. No inhibition by product 4-amino-2-methyl-5-phosphomethylpyrimidine, and by cAMP, ADP, ATP, imidazole, aminoimidazole carboxamide ribotides, 5-amino-4-imidazolecarboxylic acid ribotide, CoA, acetyl-CoA, adenine, and 2'-deoxyadenosine; Salmonella enterica [Palmer 2013]
- 5'-deoxyadenosine (cooperative inhibition by with Met); Salmonella enterica [Palmer 2013]
- adenosine (uncompetitive versus L-adenosyl-L-methionine); Salmonella enterica [Palmer 2013]
- L-homocysteine; Salmonella enterica [Palmer 2013]
- L-methionine (cooperative inhibition by with 5'-deoxyadenosine); Salmonella enterica [Palmer 2013]
- S-adenosyl-L-homocysteine (competitive versus L-adenosyl-L-methionine); Salmonella enterica [Palmer 2013]
- S-methyl-5'-thioadenosine; Salmonella enterica [Palmer 2013]

Ki:
- inhibition kinetics, overview; Salmonella enterica [Palmer 2013]
- 0.012 mM for 5'-deoxyadenosine (pH 8.0, 37°C, recombinant His-tagged enzyme); Salmonella enterica [Palmer 2013]
- 0.083 mM for L-methionine (pH 8.0, 37°C, recombinant His-tagged enzyme); Salmonella enterica [Palmer 2013]

KM:
- 0.017 mM for 5-amino-1-(5-phospho-D-ribosyl)imidazole (pH 8.0, 37°C, recombinant His-tagged enzyme); Salmonella enterica [Palmer 2013]

kcat:
- ThiC undergoes ThiC undergoes steady-state turnover, and multiple turnovers with a 5fold molar excess of 5-amino-1-(5-phospho-D-ribosyl)imidazole; Salmonella enterica [Palmer 2013]

Function:
- enzyme three-dimensional structure analysis and comparison, overview; Arabidopsis thaliana [Coquille 2013]
- evolution (the enzyme is a member of the radical S-adenosylmethionine (AdoMet) superfamily); Salmonella enterica [Palmer 2012]
- evolution (the enzyme is a member of the radical S-adenosylmethionine (AdoMet) superfamily, reactions catalyzed by the radical AdoMet superfamily include mainly glycyl radical generation, sulfur insertion, methylation, methylthiolation, oxidation, isomerization, elimination (fragmentation), overview. ThiC does not contain the canonical CXXXCXXC motif in the N-terminal domain, as do most of the radical AdoMet enzymes, but a CXXCXXXXC motif); Caulobacter vibrioides, Salmonella enterica [Zhang 2011]
- malfunction (a DELTAthiC mutant displays thiamine auxotrophy, the phenotype is not due to polar mutations, as the strain is restored to wild-type growth by the expression of the corresponding thiC gene in trans); Haloferax volcanii [Hwang 2017]
- malfunction (a compromised iron-sulfur ([Fe-S]) cluster metabolism reduces ThiC activity); Salmonella enterica [Palmer 2012]
- malfunction (downregulation of AtTHIC expression by T-DNA insertion at its promoter region results in a drastic reduction of thiamine content in plants and the knock-down mutant thic1 shows albino (white leaves) and lethal phenotypes under the normal culture conditions); Arabidopsis thaliana [Kong 2008]
- malfunction (knockdown mutant, if the thiC plants are not supplemented with thiamine, they eventually die. A concentration of 1.5 M thiamine is sufficient to allow growth of the seedlings, but these are chlorotic); Arabidopsis thaliana [Raschke 2007]
- malfunction (one mechanism to allow Thi5p function in Salmonella enterica is by remodeling the metabolic network associated with the sugar phosphate stress response regulator, transcription factor SgrR (formerly YabN), integration between the sugar-phosphate stress response regulator and Thi5p activity in Salmonella enterica. SgrR belongs to a distinct class of transcription regulators (COG4533) and has a predicted N-terminal DNA-binding domain and C-terminal solute-binding domain, expression from the sgrS promoter (sgrSp) is used as a reporter of SgrR activity); Saccharomyces cerevisiae [Palmer 2015]
- metabolism (ThiC catalyzes formation of HMP-P from the branch-point metabolite aminoimidazole ribotide (AIR), which is subsequently phosphorylated prior to being condensed with THZ-P to form thiamine-phosphate. Perturbation of the metabolic network in Salmonella enterica reveals cross-talk between coenzyme A and thiamine pathways connecting CoA and ThiC activity in vivo, pathways overview); Salmonella enterica subsp. enterica [Ernst 2018]
- metabolism (in the archaeon Haloferax volcanii, thiamine biosynthesis is carried out by a chimera of the eukaryote-like THI4 pathway to synthesize the thiazole ring with a bacterial ThiC-like pathway to synthesize the pyrimidine (HMP) moiety. The enzyme ThiC is involved in thiamine biosynthesis. Haloferax volcanii uses a eukaryote-like Thi4 (thiamine thiazole synthase) for the production of the thiazole ring and condenses this ring with a pyrimidine moiety synthesized by an apparent bacterium-like ThiC (2-methyl-4-amino-5-hydroxymethylpyrimidine [HMP] phosphate synthase) branch. In the presence of thiamine, transcription factor ThiR represses the expression of thiC by a DNA operator sequence. Thiamine biosynthesis in archaea is regulated by a transcriptional repressor, ThiR, and not by a riboswitch. In archaea, thiamine biosynthesis is an apparent chimera of eukaryote- and bacterium-type pathways); Haloferax volcanii [Hwang 2017]
- metabolism (one of the mechanisms of Thi5p activation requires decreased PtsG function and an undefined role of SgrR); Saccharomyces cerevisiae [Palmer 2015]
- metabolism (the enzyme catalyzes the biosynthesis of on part of the thiamine diphosphate cofactor that is essentially used by enzymes in central metabolism such as pyruvate dehydrogenase and2-oxoglutarate dehydrogenase to stabilize the acyl carbanion); Salmonella enterica [Palmer 2012]
- metabolism (the enzyme is important in thiamine biosynthesis, an essential compound in all living organisms that participates in several key cellular processes, such as carbohydrate and amino acid metabolism. Thiamine consists of a thiazole and a pyrimidine heterocycle, which are synthesized separately and assembled together by thiamine phosphate synthase); Caulobacter vibrioides, Salmonella enterica [Zhang 2011]
- metabolism (the enzyme is important in thiamine diphosphate, i.e. coenzyme B1, biosynthesis); Salmonella enterica [Palmer 2013]
- metabolism (the enzyme is important in thiamine diphosphate, vitamin B1, biosynthesis, an essential cofactor for key cellular metabolic enzymes in all forms of life); Arabidopsis thaliana [Coquille 2013]
- physiological function (the enzyme ThiC is involved in thiamine biosynthesis. The archaeon Haloferax volcanii uses a eukaryote-like Thi4 (thiamine thiazole synthase) for the production of the thiazole ring and condenses this ring with a pyrimidine moiety synthesized by an apparent bacterium-like ThiC (2-methyl-4-amino-5-hydroxymethylpyrimidine [HMP] phosphate synthase) branch. In the presence of thiamine, transcription factor ThiR represses the expression of thiC by a DNA operator sequence. Thiamine biosynthesis in archaea is regulated by a transcriptional repressor, ThiR, and not by a riboswitch, mechanims, overview); Haloferax volcanii [Hwang 2017]
- physiological function (the enzyme is involved in the biosynthesis of thiamine diphosphate); Salmonella enterica subsp. enterica serovar Typhimurium, Arabidopsis thaliana, Caulobacter vibrioides [Martinez-Gomez 2008, Kong 2008, Chatterjee 2008]
- physiological function (the enzyme is involved in the biosynthesis of thiamine diphosphate, the enzyme is essential for plant viability); Arabidopsis thaliana [Raschke 2007]
- physiological function (the enzyme is involved in thiamine biosynthesis); Bacteria, Solanum lycopersicum [Chatterjee 2010, Zhao 2011]
- physiological function (thiamine pyrophosphate is an essential cofactor, and is made of two independently synthesized moieties, 4-methyl-5-(2-hydroxyethyl)-thiazole phosphate (THZ-P) and 4-amino-5-(hydroxymethyl)-2-methylpyrimidine phosphate (HMP-P), the latter is synthesized involving enzyme ThiC); Salmonella enterica subsp. enterica [Ernst 2018]

Expression:
- expression of LeThiC is tightly regulated at the transcriptional and posttranscriptional level by multiple factors, such as light, Fe2+ status and thiamine diphosphate-riboswitch. A feedback regulation mechanism is involved in synthesis of the pyrimidine moiety for controlling thiamine synthesis in tomato; Solanum lycopersicum [Zhao 2011]
- down-regulated (downregulation of AtTHIC expression by T-DNA insertion at its promoter region results in a drastic reduction of thiamine content in plants and the knock-down mutant thic1 shows albino (white leaves) and lethal phenotypes under the normal culture conditions); Arabidopsis thaliana [Kong 2008]
- down-regulated (the THIC gene is negatively regulated by thiamin itself, regulation by conserved regions of mRNA that bind specific metabolites (riboswitches). As the thiamine riboswitch only responds to thiamin diphosphate but not thiamine, the down-regulation of THIC mRNA implies that the externally provided thiamine is converted to thiamine diphosphate inside the cell leading to the conformational change inducing mRNA instability); Arabidopsis thaliana [Raschke 2007]
- down-regulated (transcription factor ThiR, that harbors an N-terminal helix-turn-helix (HTH) DNA binding domain and C-terminal ThiN (TMP synthase) domain, represses the expression of thiC in presence of thiamine by a DNA operator sequence that is conserved across archaeal phyla. Despite having a ThiN domain, ThiR is catalytically inactive in compensating for the loss of ThiE (TMP synthase) function. ThiR homologs are widespread in archaea, suggesting that the regulation of these thiamine biosynthesis genes is governed by a repressor protein and not by a riboswitch or activation mechanism); Haloferax volcanii [Hwang 2017]
- up-regulated (THIC transcript is not detectable two days after germination, but is readily detectable at day five); Arabidopsis thaliana [Raschke 2007]
- up-regulated (the abundance of LeTHIC expression is dependent on light); Solanum lycopersicum [Zhao 2011]
- up-regulated (the expression intensity of LeThic at both the transcriptional (S form mRNA) and protein levels is increased under Fe2+ deficiency (1 or 0 mM Fe2+) compared with Fe2+ sufficiency (10 and 100 mM Fe2+), whereas no effects on LeThiC expression are observed under deficiency of Zn2+ or Mn2+); Solanum lycopersicum [Zhao 2011]
- up-regulated (the transcript level in seedlings grown in 24 h of light is substantially higher than that in seedlings exposed to a single long day cycle (16-h light/8-h dark)); Arabidopsis thaliana [Raschke 2007]

Localisation:
- chloroplast; Arabidopsis thaliana, Solanum lycopersicum [Kong 2008, Zhao 2011, Raschke 2007, Coquille 2013]
- plastid; Arabidopsis thaliana [Kong 2008, Raschke 2007]

Source tissue:
- flower (strong expression); Arabidopsis thaliana [Kong 2008]
- leaf; Solanum lycopersicum [Zhao 2011]
- leaf (strong expression); Arabidopsis thaliana [Kong 2008]
- seedling (THIC transcript is not detectable two days after germination, but is readily detectable at day five); Arabidopsis thaliana [Raschke 2007]
- silique (strong expression); Arabidopsis thaliana [Kong 2008]

Variants:
- construction of strains DM13651 (zxx-8029::Tn10d(Tc) thiC1128 panE::Cm) and DM13652 (zxx-8029::Tn10d(Tc) thiC1129 panE::Cm), phenotypic analysis. Growth of representative suppressor strain DM13897 (thiC1129 panE::Cm ilvY3213) compared to parental strain DM13652 (thiC1129 panE::Cm) in minimal glucose medium: the parental thiC panE strain fails to grow on minimal glucose medium, but a suppressor derivative (DM13897) grows well. Growth of the parental strain is restored by the addition of thiamine (100 nM) or pantothenate; Salmonella enterica subsp. enterica [Ernst 2018]
- disruption of glycolysis allows Thi5p-dependent growth on glucose. Generation of an insertion mutation in ptsG allowing Thi5p-dependent thiamine synthesis in a DELTAthiC strain, the effect of the ptsG mutation is independent of sgrS, consistent with a role for sgrS in decreasing PtsG activity. Induction of the sugar-phosphate stress response is required to decrease PtsG activity. Disrupting ptsG independently restores thiamine synthesis revealing one mechanism connecting Thi5p function and induction of the sugar-phosphate stress response; Saccharomyces cerevisiae [Palmer 2015]
- generation of an N-terminally truncated version of Arabidopsis thaliana THIC, lacking the first 71 amino acids, a chloroplastidial targeting peptide. The truncated AtTHIC is functionally active; Arabidopsis thaliana [Coquille 2013]
- mutant phenotypes, overview; Salmonella enterica [Palmer 2012]
- A527T (random mutagenesis by by hydroxylamine, the mutant shows reduced activity compared to the wild-type enzyme); Salmonella enterica [Palmer 2012]
- D468N (random mutagenesis by by hydroxylamine, inactive mutant); Salmonella enterica [Palmer 2012]
- D509G (random mutagenesis by by hydroxylamine, the mutant shows reduced activity compared to the wild-type enzyme); Salmonella enterica [Palmer 2012]
- D61N/G513E (random mutagenesis by by hydroxylamine, inactive mutant); Salmonella enterica [Palmer 2012]
- E281K (random mutagenesis by by hydroxylamine, the mutant shows reduced activity compared to the wild-type enzyme); Salmonella enterica [Palmer 2012]
- G273N (random mutagenesis by by hydroxylamine, the mutant shows reduced activity compared to the wild-type enzyme); Salmonella enterica [Palmer 2012]
- G355D (random mutagenesis by by hydroxylamine, inactive mutant); Salmonella enterica [Palmer 2012]
- G472D (random mutagenesis by by hydroxylamine, inactive mutant); Salmonella enterica [Palmer 2012]
- G479R (random mutagenesis by by hydroxylamine, inactive mutant); Salmonella enterica [Palmer 2012]
- G481S (random mutagenesis by by hydroxylamine, inactive mutant); Salmonella enterica [Palmer 2012]
- G486D (random mutagenesis by by hydroxylamine, inactive mutant); Salmonella enterica [Palmer 2012]
- G92D (random mutagenesis by by hydroxylamine, inactive mutant); Salmonella enterica [Palmer 2012]
- H501Y (random mutagenesis by by hydroxylamine, inactive mutant); Salmonella enterica [Palmer 2012]
- M37I/A138V/G152D (site-directed mutagenesis); Saccharomyces cerevisiae [Palmer 2015]
- P498L (random mutagenesis by by hydroxylamine, the mutant shows reduced activity compared to the wild-type enzyme); Salmonella enterica [Palmer 2012]
- R397H (random mutagenesis by by hydroxylamine, inactive mutant); Salmonella enterica [Palmer 2012]
- R544C (random mutagenesis by by hydroxylamine, inactive mutant); Salmonella enterica [Palmer 2012]
- S247F (random mutagenesis by by hydroxylamine, inactive mutant); Salmonella enterica [Palmer 2012]
- ThiCE218K (site-directed mutagenesis, compromised ThiC variant weakly constrains the HMP pathway and the constraint is additive such that the combination of ThiCE218K or ThiCV267M with a lesion in panE prevents growth on minimal glucose medium); Salmonella enterica subsp. enterica [Ernst 2018]
- ThiCV267M (site-directed mutagenesis, compromised ThiC variant weakly constrains the HMP pathway and the constraint is additive such that the combination of ThiCE218K or ThiCV267M with a lesion in panE prevents growth on minimal glucose medium); Salmonella enterica subsp. enterica [Ernst 2018]
- V267M (random mutagenesis by by hydroxylamine, the mutant shows reduced activity compared to the wild-type enzyme); Salmonella enterica [Palmer 2012]

Subunits:
- enzyme three-dimensional structure analysis, overview; Arabidopsis thaliana [Coquille 2013]
- x * 68000, SDS-PAGE; Escherichia coli [Lawhorn 2004]
- x * 71994, calculated from sequence; Arabidopsis thaliana [Raschke 2007]
- dimer (2 * 65451, recombinant His-tagged DELTAN71-AtTHIC mutant, mass spectrometry and crystal structure); Arabidopsis thaliana [Coquille 2013]
- homodimer; Caulobacter vibrioides [Chatterjee 2008]

Molecular weight:
- 130000 Da (recombinant His-tagged DELTAN71-AtTHIC mutant, gel filtration); Arabidopsis thaliana [Coquille 2013]
- 65451 Da (2 * 65451, recombinant His-tagged DELTAN71-AtTHIC mutant, mass spectrometry and crystal structure); Arabidopsis thaliana [Coquille 2013]
- 68000 Da (x * 68000, SDS-PAGE); Escherichia coli [Lawhorn 2004]
- 70000 Da; Salmonella enterica subsp. enterica serovar Typhimurium [Martinez-Gomez 2009]
- 71994 Da (x * 71994, calculated from sequence); Arabidopsis thaliana [Raschke 2007]

pH optimum:
- 7.5 (assay at); Salmonella enterica [Palmer 2012]
- 8 (assay at); Salmonella enterica [Palmer 2013]

Temperature optimum:
- 37 °C (assay at); Salmonella enterica subsp. enterica serovar Typhimurium, Salmonella enterica [Martinez-Gomez 2008, Palmer 2012, Palmer 2013]

Thermal stability:
- 65 °C (purified recombinant His6-tagged enzyme, 3 min, inactivation); Salmonella enterica [Palmer 2013]
- 85 °C (purified recombinant His-tagged wild-type and mutant enzymes, 3 min, inactivation); Salmonella enterica [Palmer 2012]

Oxidation stability:
- identification of variants of ThiC that have increased sensitivity to oxidative growth conditions; Salmonella enterica subsp. enterica serovar Typhimurium [Dougherty 2006]

Crystal structure:
- purified recombinant His-tagged DELTAN71-AtTHIC mutant, by a proteolysis assay (especially alpha-chymotrypsin) coupled with the sitting drop vapor diffusion technique at 18°C, using 0.01 M cobalt (II) chloride hexahydrate, 0.1 M sodium acetate trihydrate, pH 4.6, 1 M 1,6-hexanediol, X-ray diffraction structure determination and analysis at 1.6 A resolution; Arabidopsis thaliana [Coquille 2013]
- selenomethionine HMP-P synthase/HMP crystals are grown using the sitting drop vapor diffusion method at 25°C. The crystals are monoclinic, space group P2(1), with unit cell dimension a = 63.3 A, b = 103.4 A, c = 95.4 A and beta = 91.6°; Caulobacter vibrioides [Chatterjee 2008]

References:
[Chatterjee 2010] Chatterjee, A.; Hazra, A.B.; Abdelwahed, S.; Hilmey, D.G.; Begley, T.P. A "radical dance" in thiamin biosynthesis: mechanistic analysis of the bacterial hydroxymethylpyrimidine phosphate synthase (2010), Angew. Chem. Int. Ed. Engl., 49, 8653-8656.
[Martinez-Gomez 2008] Martinez-Gomez, N.C.; Downs, D.M. ThiC is an [Fe-S] cluster protein that requires AdoMet to generate the 4-amino-5-hydroxymethyl-2-methylpyrimidine moiety in thiamin synthesis (2008), Biochemistry, 47, 9054-9056.
[Martinez-Gomez 2009] Martinez-Gomez, N.C.; Poyner, R.R.; Mansoorabadi, S.O.; Reed, G.H.; Downs, D.M. Reaction of AdoMet with ThiC generates a backbone free radical (2009), Biochemistry, 48, 217-219.
[Kong 2008] Kong, D.; Zhu, Y.; Wu, H.; Cheng, X.; Liang, H.; Ling, H.Q. AtTHIC, a gene involved in thiamine biosynthesis in Arabidopsis thaliana (2008), Cell Res., 18, 566-576.
[Dougherty 2006] Dougherty, M.J.; Downs, D.M. A connection between iron-sulfur cluster metabolism and the biosynthesis of 4-amino-5-hydroxymethyl-2-methylpyrimidine pyrophosphate in Salmonella enterica (2006), Microbiology, 152, 2345-2353.
[Chatterjee 2008] Chatterjee, A.; Li, Y.; Zhang, Y.; Grove, T.L.; Lee, M.; Krebs, C.; Booker, S.J.; Begley, T.P.; Ealick, S.E. Reconstitution of ThiC in thiamine pyrimidine biosynthesis expands the radical SAM superfamily (2008), Nat. Chem. Biol., 4, 758-765.
[Lawhorn 2004] Lawhorn, B.G.; Mehl, R.A.; Begley, T.P. Biosynthesis of the thiamin pyrimidine: the reconstitution of a remarkable rearrangement reaction (2004), Org. Biomol. Chem., 2, 2538-2546.
[Zhao 2011] Zhao, W.; Cheng, X.; Huang, Z.; Fan, H.; Wu, H., Ling, H.Q. Tomato LeTHIC is an Fe-requiring HMP-P synthase involved in thiamine synthesis and regulated by multiple factors (2011), Plant Cell Physiol., 52, 967-982.
[Raschke 2007] Raschke, M.; Bürkle, L.; Müller, N.; Nunes-Nesi, A.; Fernie, A.R.; Arigoni, D.; Amrhein, N.; Fitzpatrick, T.B. Vitamin B1 biosynthesis in plants requires the essential iron sulfur cluster protein, THIC (2007), Proc. Natl. Acad. Sci. USA, 104, 19637-19642.
[Palmer 2012] Palmer, L.D.; Dougherty, M.J.; Downs, D.M. Analysis of ThiC variants in the context of the metabolic network of Salmonella enterica (2012), J. Bacteriol., 194, 6088-6095.
[Zhang 2011] Zhang, Q.; Liu, W. Complex biotransformations catalyzed by radical S-adenosylmethionine enzymes (2011), J. Biol. Chem., 286, 30245-30252.
[Palmer 2013] Palmer, L.D.; Downs, D.M. The thiamine biosynthetic enzyme ThiC catalyzes multiple turnovers and is inhibited by S-adenosylmethionine (AdoMet) metabolites (2013), J. Biol. Chem., 288, 30693-30699.
[Coquille 2013] Coquille, S.; Roux, C.; Mehta, A.; Begley, T.P.; Fitzpatrick, T.B.; Thore, S. High-resolution crystal structure of the eukaryotic HMP-P synthase (THIC) from Arabidopsis thaliana (2013), J. Struct. Biol., 184, 438-444.
[Palmer 2015] Palmer, L.D.; Paxhia, M.D.; Downs, D.M. Induction of the sugar-phosphate stress response allows Saccharomyces cerevisiae 2-methyl-4-amino-5-hydroxymethylpyrimidine phosphate synthase to function in Salmonella enterica (2015), J. Bacteriol., 197, 3554-3562 .
[Hwang 2017] Hwang, S.; Cordova, B.; Abdo, M.; Pfeiffer, F.; Maupin-Furlow, J.-A. ThiN as a versatile domain of transcriptional repressors and catalytic enzymes of thiamine biosynthesis (2017), J. Bacteriol., 199, pii: e00810-16 .
[Ernst 2018] Ernst, D.C.; Borchert, A.J.; Downs, D.M. Perturbation of the metabolic network in Salmonella enterica reveals cross-talk between coenzyme A and thiamine pathways (2018), PLoS ONE, 13, e0197703 .